Regulog: TreR - Bacillales
Species: Bacillales
Database: RegPrecise 3
Biological process: Trehalose utilization
Effector: Trehalose-6-phosphate
Regulator family: GntR/Others
Regulator type: Transcription factor
Regulation mode: repressor
Genomes: Bacillus clausii KSM-K16 (3 genes); Bacillus subtilis subsp. subtilis str. 168 (3 genes); Bacillus cereus ATCC 14579 (2 genes); Geobacillus kaustophilus HTA426 (3 genes); Bacillus halodurans C-125 (3 genes); Bacillus licheniformis DSM 13 (3 genes); Bacillus pumilus SAFR-032 (3 genes); Bacillus amyloliquefaciens FZB42 (3 genes); Anoxybacillus flavithermus WK1 (3 genes)
Most common sites: CAACTTGTATATACAAGTTA, AAACATGTATATACAAGTTT, GAACTTGTATATACAAGTGT, GTATTTGTATATACAGGTTA, ATATTTGTATATACAAATTC, CTACCTGTATATACAGGAAT

Regulated gene orthologs, most conserved first:
- treA (Trehalose-6-phosphate hydrolase (EC 3.2.1.93)): 9 of 9 genomes (ABC1264, BSU07810, BC0632, GK1746, BH0872, BLi00797, BPUM_0729, RBAM_007980, Aflv_1440)
- treP (PTS system, trehalose-specific IIB component (EC 2.7.1.69) / PTS system, trehalose-specific IIC component (EC 2.7.1.69)): 9 of 9 genomes (ABC1263, BSU07800, BC0631, GK1747, BH2216, BLi00796, BPUM_0728, RBAM_007970, Aflv_1441)
- treR (Trehalose operon transcriptional repressor, GntR family): 8 of 9 genomes (ABC1265, BSU07820, GK1745, BH0873, BLi00798, BPUM_0730, RBAM_007990, Aflv_1439)
